OptFlux repository model iAbaylyiV4: superpathway of branched chain amino acid biosynthesis
Organism: Acinetobacter baylyi ADP1
9 reactions and 8 genes.
The model file names no subsystems; reactions are grouped by the subsystem or pathway that their identifiers have in BiGG, VMH, KEGG or MetaCyc, so a group may be only a fragment of its pathway.

1. leucine aminotransferase (BRANCHED-CHAINAMINOTRANSFERLEU-RXN)
   2-keto-4-methyl-pentanoate + l-glutamate ⇌ 2-oxoglutarate + l-leucine  (cytosol)
   Genes: ACIAD_RS00525 [ACIAD0112] or ACIAD_RS02725 [ACIAD0597]

2. isoleucine aminotransferase (BRANCHED-CHAINAMINOTRANSFERILEU-RXN)
   l-glutamate + 2-keto-3-methyl-valerate ⇌ 2-oxoglutarate + l-iso-leucine  (cytosol)
   Genes: ACIAD_RS02725 [ACIAD0597]

3. acetolactate synthase (ACETOOHBUTSYN-RXN)
   2-oxobutanoate + pyruvate → 2-aceto-2-hydroxy-butyrate + co2  (cytosol)
   Genes: (ACIAD_RS04600 [ACIAD0999] or ACIAD_RS14015 [ACIAD3104]) and ilvN [ACIAD3103]

4. ketol-acid reductoisomerase (ACETOOHBUTREDUCTOISOM-RXN)
   2-aceto-2-hydroxy-butyrate + nadph ⇌ nadp + 2,3-dihydroxy-3-methylvalerate  (cytosol)
   Genes: ilvC [ACIAD3102]

5. dihydroxy-acid dehydratase (DIHYDROXYMETVALDEHYDRAT-RXN)
   2,3-dihydroxy-3-methylvalerate ⇌ 2-keto-3-methyl-valerate + h2o  (cytosol)
   Genes: ilvD [ACIAD3636] or ilvD [ACIAD1266]

6. acetolactate synthase (ACETOLACTSYN-RXN)
   2 pyruvate → 2-aceto-lactate + co2  (cytosol)
   Genes: (ACIAD_RS04600 [ACIAD0999] or ACIAD_RS14015 [ACIAD3104]) and ilvN [ACIAD3103]

7. ketol-acid reductoisomerase (ACETOLACTREDUCTOISOM-RXN)
   2-aceto-lactate + nadph ⇌ nadp + 2,3-dihydroxy-isovalerate  (cytosol)
   Genes: ilvC [ACIAD3102]

8. dihydroxy-acid dehydratase (DIHYDROXYISOVALDEHYDRAT-RXN)
   2,3-dihydroxy-isovalerate ⇌ h2o + 2-keto-isovalerate  (cytosol)
   Genes: ilvD [ACIAD1266] or ilvD [ACIAD3636]

9. 2-isopropylmalate synthase (2-ISOPROPYLMALATESYN-RXN)
   h2o + 2-keto-isovalerate + acetyl-coa ⇌ 3-carboxy-3-hydroxy-isocaproate + CoA  (cytosol)
   Genes: leuA [ACIAD0530]

Genes: ilvD, ilvC, ACIAD_RS00525, ACIAD_RS02725, leuA, ACIAD_RS04600, ACIAD_RS14015, ilvN